Pathway figure: Scheme of N9 microglia NF-kB, NFAT, MAPK, and IL-10/STAT3 inflammatory pathways modulated by 2J19 GIB fraction
Paper: Bioaccessible Raspberry Extracts Enriched in Ellagitannins and Ellagic Acid Derivatives Have Anti-Neuroinflammatory Properties. Gonçalo Garcia, et al. Antioxidants (Basel). 2020 Oct;9(10):970. PMC7600793, F6
Candidate Homo sapiens genes, from OCR of the figure and alias matching: CD40, JAK1, STAT3
Candidate Mus musculus genes, from OCR of the figure and alias matching: Cd40, Jak1, Apk, Stat3, oh

Caption: Scheme of N9 microglia NF-kB, NFAT, MAPK, and IL-10/STAT3 inflammatory pathways modulated by 2J19 GIB fraction. Pre-treatment with 2J19 GIB fraction attenuates N9 microglial pro-inflammatory response to LPS by repressing the NF-κB pathway via inhibition of both p65 phosphorylation and nuclear translocation. MAPK was also inhibited via p38 phosphorylation, as well as NFAT via nuclear translocation upon ATP stimulus. The inhibition of these pathways not only led to a reduction in pro-inflammatory markers CD40, TNF-α, NO, and superoxide, but also led to an increased release of the anti-inflammatory cytokine IL-10. Solid black lines represent evidence-supported effects of 2J19 GIB (poly)phenols; dashed black arrows indicate pathway activation steps supported by literature; solid red arrows represent pro-inflammatory gene expression leading to the indicated molecules; a solid green line indicates the effects of anti-inflammatory gene expression that inhibits the indicated molecules.
